# Corydalis tuber (JP18)
KEGG drug D06686
Also called: Powdered corydalis tuber (JP18)

## Properties
  Source: Corydalis turtschaninovii, Corydalis
  Component: l-Corydaline, Protopine, Bulbocapnine, d-Tetrahydropalmatine, l-Canadine, Coptisine, Dehydrocorydaline, l-Tetrahydrocolumbamine, alpha-Allocryptopine, l-Tetrahydrocoptisine

## Efficacy
  Analgesic, Antispasmodic

## Classification
  Therapeutic category of drugs in Japan > 5  Crude drugs and Chinese medicine formulations > 51  Crude drugs > 510  Crude drugs > 5100  Crude drugs
  Risk category of Japanese OTC drugs > Second-class OTC drugs > Crude drugs > Corydalis tuber
  Risk category of Japanese OTC drugs > Third-class OTC drugs > Crude drugs > Corydalis tuber
  Traditional Chinese Medicine in Japan > Crude drugs > Drugs for blood > Drugs for removing blood stasis
  Crude drugs > Dicot plants: others > Fumariaceae (fumitory family)
  Drugs listed in the Japanese Pharmacopoeia > Crude drugs

## Comment
  Fumariaceae (fumitory family) Corydalis tuber
  Major component: Protopine
  Therapeutic category: 5100
  Product: D06686<JP>

## Cross-references
  PubChem: 47208337
